PRSS23: innate immunity interactions
Curated in InnateDB. Organism: Homo sapiens.

- APP physically associates with PRSS23 (physical association). protein array, PMID 21832049